A drug

[Properties]
  Formula: C16H16O2
  Exact mass: 240.1150
  Mol weight: 240.30

[Efficacy]
  Analgesic, Anti-inflammatory, COX inhibitor

[Targets]
  PTGS1 (COX1)
  PTGS2 (COX2)

[Pathways of the targets]
  Arachidonic acid metabolism (hsa00590)

[Class]
  Anti-inflammatory
  DG01504  Nonsteroidal anti-inflammatory drug (NSAID)
  DG01906  Anti-inflammatory drug, acetic acid derivatives
  DG01898  Anti-inflammatory drug, phenylacetic acid derivative

The drug described above: Felbinac ethyl (JAN)
KEGG drug D01841
Also called: LM 001

[Classification]
  Anatomical Therapeutic Chemical (ATC) classification > M MUSCULO-SKELETAL SYSTEM > M02 TOPICAL PRODUCTS FOR JOINT AND MUSCULAR PAIN > M02A TOPICAL PRODUCTS FOR JOINT AND MUSCULAR PAIN > M02AA Antiinflammatory preparations, non-steroids for topical use > M02AA08 Felbinac
  Drug groups > Anti-inflammatory > DG01504  Nonsteroidal anti-inflammatory drug (NSAID) > DG01906  Anti-inflammatory drug, acetic acid derivatives > DG01898  Anti-inflammatory drug, phenylacetic acid derivative > DG00764  Felbinac
  Target-based classification of drugs > Enzymes > Oxidoreductases (EC1) > Prostaglandin synthase > PTGS1 (COX1)
  Target-based classification of drugs > Enzymes > Oxidoreductases (EC1) > Prostaglandin synthase > PTGS2 (COX2)

[Comment]
  Phenylacetic acid derivative
  ATC code: M02AA08
  Chemical structure group: DG00764
  Product (DG00764): D01675<JP>

[Cross-references]
  CAS: 14062-23-8
  PubChem: 7848903
  ChEBI: 31598
  LigandBox: D01841
  J-GLOBAL: J134.059J
